Relations of Homo sapiens GUSB in Comparative Toxicogenomics Database, through Pathway Commons
This database curates links between chemicals and genes. Its gene-to-gene pairs are inferred by rule, often only because both genes are linked to the same chemical, so the cited papers may not show a direct effect.

GUSB controls expression of CYP1A1 [PMID 26438400]; CYP1B1 [PMID 26438400]; UGT1A6 [PMID 26438400].
GUSB has its expression controlled by HRH1 [PMID 11238657]; INS [PMID 28628672].
GUSB is affected by (-)-epigallocatechin 3-gallate [PMID 11944907, 22079256]; 3-isobutyl-1-methyl-7H-xanthine [PMID 28628672]; 4-\{[(5,5,8,8-tetramethyl-5,6,7,8-tetrahydronaphthalen-2-yl)carbonyl]amino\}benzoic acid [PMID 16982809]; Bisphenol B [PMID 34186270]; D-Mannose 6-phosphate [PMID 26438400]; N-formyl-L-methionyl-L-leucyl-L-phenylalanine [PMID 9545557, 11944907]; Rosiglitazone [PMID 16982809]; acrolein [PMID 32699268, 32845096]; acrylamide [PMID 28959563, 32763439]; all-trans-retinoic acid [PMID 33167477]; alpha-pinene [PMID 32699268]; benoxaprofen [PMID 6737371]; benzo[a]pyrene [PMID 27901495]; bisphenol A [PMID 28628672, 33376534, 34186270]; bisphenol F [PMID 34186270]; carbamazepine [PMID 25979313]; dexamethasone [PMID 28628672]; doxorubicin [PMID 15033991, 29803840]; ethyl methanesulfonate [PMID 23649840]; fexofenadine [PMID 11238657]; histamine [PMID 11238657]; indometacin [PMID 28628672]; ivermectin [PMID 32959892]; menadione [PMID 20044591]; methyl methanesulfonate [PMID 23649840].
GUSB is affected by ozone [PMID 32699268, 32845096, 35430440]; paracetamol [PMID 17642144, 22230336]; picoxystrobin [PMID 33512557]; potassium chromate [PMID 22079256]; sodium arsenite [PMID 34032870]; sunitinib [PMID 31533062]; tert-butyl hydroperoxide [PMID 15336504]; valproic acid [PMID 19101580, 23179753, 29154799]; volatile organic compound [PMID 32699268].